Enzymatic reactions of one class (part 3 of 12)
323. 3,4-Dihydroxybenzoate <=> Gallate
   enzyme: no enzyme assigned
   note: incomplete reaction; natural substrates
   ids: KEGG R01637
324. Dimethylbenzimidazole <=> Riboflavin
   enzyme: no enzyme assigned
   note: unclear reaction   incomplete reaction; natural substrates
   ids: KEGG R01734
325. Arachidonyl-CoA + CDP-acylglycerol <=> CoA + CDP-diacylglycerol
   enzyme: no enzyme assigned
   note: natural substrates, generic
   ids: KEGG R01798
326. Palmitoyl-CoA + Glycoprotein <=> CoA + N-Palmitoylglycoprotein
   enzyme: no enzyme assigned
   note: natural substrates, protein
   ids: KEGG R01952
327. D-Galacturonate <=> D-Galacturonolactone + H2O
   enzyme: no enzyme assigned
   note: unclear reaction (similar to ec 3.1.1.19, R01484); natural substrates
   ids: KEGG R01984
328. (6E)-8-Oxogeranial <=> Iridodial
   enzyme: no enzyme assigned
   note: reductive cyclization   incomplete reaction; natural substrates
   ids: KEGG R02008
329. Sterol <=> (S)-2,3-Epoxysqualene
   enzyme: no enzyme assigned
   note: incomplete reaction   see map00100:Sterol biosynthesis; natural substrates
   ids: KEGG R02116
330. Retinal <=> 11-cis-Retinal
   enzyme: no enzyme assigned
   note: natural substrates
   ids: KEGG R02126
331. Retinal <=> all-trans-Dehydroretinal
   enzyme: no enzyme assigned
   note: incomplete reaction   unclear reaction; natural substrates
   ids: KEGG R02129
332. Stearoyl-CoA + Malonyl-CoA + 2 NADPH + 2 H+ <=> Eicosanoyl-CoA + CO2 + 2 NADP+ + CoA + H2O
   enzyme: no enzyme assigned
   note: catalysed by four enzymes (see R10825+R10826+R10827+R10828); natural substrates
   ids: KEGG R02224
333. D-Ornithine <=> Bacitracin
   enzyme: no enzyme assigned
   note: Non-ribosomal peptide synthesis   multi-step reaction   incomplete reaction; natural substrates, multi-step reaction
   ids: KEGG R02460
334. 2-Keto-D-gluconic acid <=> 2-Dehydro-D-glucono-1,5-lactone + H2O
   enzyme: no enzyme assigned
   note: natural substrates
   ids: KEGG R02659
335. D-Glyceraldehyde 3-phosphate + Pyruvate <=> 5-(2-Hydroxyethyl)-4-methylthiazole
   enzyme: no enzyme assigned
   note: unclear reaction; natural substrates
   ids: KEGG R02721
336. Cholic acid <=> 3alpha,12alpha-Dihydroxy-5beta-chol-6-enoate + H2O
   enzyme: no enzyme assigned
   note: natural substrates
   ids: KEGG R02798
337. Serine <=> Cysteine
   enzyme: no enzyme assigned
   note: multi-step reaction ( see R01290, R03260 and R00891)   see map00260: Glycine, serine and threonine metabolism; natural substrates, multi-step reaction
   ids: KEGG R02818
338. D-Serine + Amino acid(Arg-) <=> D-Lombricine + Ornithine
   enzyme: no enzyme assigned
   note: unclear reaction; natural substrates
   ids: KEGG R02854
339. Squalene <=> Hopanoid
   enzyme: no enzyme assigned
   note: general reaction (see R07322 and R07323); natural substrates
   ids: KEGG R02876
340. D-Proline + L-Glutamine <=> Linatine
   enzyme: no enzyme assigned
   note: unclear reaction   incomplete reaction; natural substrates
   ids: KEGG R02895
341. Medicarpin + NADP+ + H2O <=> (-)-Vestitone + NADPH + H+
   enzyme: no enzyme assigned
   note: natural substrates
   ids: KEGG R02915
342. D-Glutamine <=> D-Glutamyl-peptide
   enzyme: no enzyme assigned
   note: incomplete reaction; natural substrates, generic
   ids: KEGG R02959
343. Protein N(pi)-phospho-L-histidine + Sugar <=> Protein histidine + Sugar phosphate
   enzyme: no enzyme assigned
   note: general reaction; natural substrates
   ids: KEGG R03076
344. UDP-L-arabinose <=> Pentosan + UDP
   enzyme: no enzyme assigned
   note: natural substrates
   ids: KEGG R03079
345. (R)-Lactaldehyde + Glutathione + NAD+ <=> (R)-S-Lactoylglutathione + NADH + H+
   enzyme: no enzyme assigned
   note: two-step reaction, similar to R06982+R06983; natural substrates
   ids: KEGG R03082
346. (S)-2,3-Epoxysqualene <=> Triterpenoid
   enzyme: no enzyme assigned
   note: general reaction; natural substrates
   ids: KEGG R03201
347. L-Galactono-1,4-lactone + Acceptor <=> D-Galacturonolactone + Reduced acceptor
   enzyme: no enzyme assigned
   note: oxidoreduction; natural substrates, generic
   ids: KEGG R03257
348. 1-Acyl-2-oleoyl-sn-glycero-3-phosphocholine + NAD+ <=> 1-Acyl-2-linoleoyl-sn-glycero-3-phosphocholine + NADH + H+
   enzyme: no enzyme assigned
   note: natural substrates
   ids: KEGG R03475
349. 1-Acyl-2-oleoyl-sn-glycero-3-phosphocholine + Oxygen + NADH + H+ <=> 1-Acyl-2-[(S)-12-hydroxyoleoyl]-sn-glycero-3-phosphocholine + NAD+ + H2O
   enzyme: no enzyme assigned
   note: natural substrates
   ids: KEGG R03476
350. 3alpha,7alpha,12alpha-Trihydroxy-5beta-cholestan-26-al + NAD+ + H2O <=> 3alpha,7alpha,12alpha-Trihydroxy-5beta-cholestanoate + NADH + H+
   enzyme: no enzyme assigned
   note: natural substrates
   ids: KEGG R03506
351. Gallate + Methanol <=> 3-O-Methylgallate + H2O
   enzyme: no enzyme assigned
   note: natural substrates
   ids: KEGG R03551
352. Selenium <=> Selenite
   enzyme: no enzyme assigned
   note: incomplete reaction (unidentified electron-acceptor); natural substrates
   ids: KEGG R03602
353. Selenium <=> Selenate
   enzyme: no enzyme assigned
   note: incomplete reaction (unidentified electron-acceptor); natural substrates
   ids: KEGG R03603
354. Cadaverine <=> Piperideine
   enzyme: no enzyme assigned
   note: two-step reaction (R06740+R06741), diamine oxidase (EC1.4.3.21)   Ref:1. Agents Actions 1983; 13: 262-264; natural substrates
   ids: KEGG R03666
355. 11beta,21-Dihydroxy-3,20-oxo-5beta-pregnan-18-al + Acceptor <=> Aldosterone + Reduced acceptor
   enzyme: no enzyme assigned
   note: natural substrates, generic
   ids: KEGG R03714
356. Cycloartenol <=> Zymosterol
   enzyme: no enzyme assigned
   note: incomplete reaction   multi-step reaction (demethylation x3 and ring-opening); natural substrates, multi-step reaction
   ids: KEGG R03765
357. ATP + Ubiquitin + Protein lysine <=> AMP + Diphosphate + Protein N-ubiquityllysine
   enzyme: no enzyme assigned
   note: natural substrates
   ids: KEGG R03876
358. Chenodeoxycholate + FADH2 <=> Lithocholic acid + FAD + H2O
   enzyme: no enzyme assigned
   note: natural substrates
   ids: KEGG R03978
359. 3-Dehydrosphinganine + FAD <=> 3-Ketosphingosine + FADH2
   enzyme: no enzyme assigned
   note: natural substrates
   ids: KEGG R04092
360. CMP-N-glycoloylneuraminate <=> Glycolipid
   enzyme: no enzyme assigned
   note: natural substrates
   ids: KEGG R04289
361. 2-Amino-2-deoxy-D-gluconate <=> Aminosugar
   enzyme: no enzyme assigned
   note: natural substrates, generic
   ids: KEGG R04299
362. (3R)-3-Hydroxydecanoyl-[acyl-carrier protein] <=> cis-Dec-3-enoyl-[acp] + H2O
   enzyme: no enzyme assigned
   note: natural substrates, generic, protein
   ids: KEGG R04416
363. 1-Pyrroline-4-hydroxy-2-carboxylate + H2O <=> 2-Oxo-4-hydroxy-5-aminovalerate
   enzyme: no enzyme assigned
   note: non enzymatic; natural substrates
   ids: KEGG R04446
364. 1-Pyrroline-4-hydroxy-2-carboxylate <=> Pyrrole-2-carboxylate + H2O
   enzyme: no enzyme assigned
   note: natural substrates
   ids: KEGG R04447
365. Propanoyl-CoA + Chenodeoxycholoyl-CoA <=> CoA + 3alpha,7alpha-Dihydroxy-5beta-cholestanoyl-CoA
   enzyme: no enzyme assigned
   note: multi-step reaction (beta-oxidation, see (R08739+)R08740+R04809+R04810+R04811)   incomplete reaction; natural substrates, multi-step reaction
   ids: KEGG R04546
366. 1,3-beta-D-Galactosyl-N-acetyl-D-glucosaminyl-1,3-beta-D-galactosyl-1,4-D-glucosylceramide + UDP-alpha-D-galactose <=> Ceramidepentasaccharide + UDP
   enzyme: no enzyme assigned
   note: natural substrates, generic
   ids: KEGG R04644
367. 1,3-beta-D-Galactosyl-N-acetyl-D-glucosaminyl-1,3-beta-D-galactosyl-1,4-D-glucosylceramide + UDP-N-acetyl-D-galactosamine <=> Ceramidepentasaccharide + UDP
   enzyme: no enzyme assigned
   note: natural substrates, generic
   ids: KEGG R04645
368. 1,3-beta-D-Galactosyl-N-acetyl-D-glucosaminyl-1,3-beta-D-galactosyl-1,4-D-glucosylceramide + GDP-L-fucose <=> Fuc-alpha1->2Gal-beta1->3GlcNAc-beta1->3Gal-beta1->4Glc-beta1-1'Cer + GDP
   enzyme: no enzyme assigned
   note: natural substrates, generic
   ids: KEGG R04646
369. 24,25-Dihydrolanosterol + NADPH <=> 4alpha-Methylcholesta-8-en-3beta-ol + NADP+
   enzyme: no enzyme assigned
   note: methylsterol demethylase   incomplete reaction; natural substrates
   ids: KEGG R04670
370. Aminoacyl-tRNA + Phosphatidylglycerol <=> Aminoacyl-phosphatidylglycerol + tRNA
   enzyme: no enzyme assigned
   note: natural substrates, generic, nucleotide
   ids: KEGG R04684
371. S-Adenosyl-L-methionine + Histone L-arginine <=> S-Adenosyl-L-homocysteine + Histone N(omega)-methyl-L-arginine
   enzyme: no enzyme assigned
   note: natural substrates
   ids: KEGG R04718
372. S-Adenosyl-L-methionine + [Myeline basic protein] L-arginine <=> S-Adenosyl-L-homocysteine + [Myeline basic protein] N(omega)-methyl-L-arginine
   enzyme: no enzyme assigned
   note: natural substrates, protein
   ids: KEGG R04719
373. Desmosterol + S-Adenosyl-L-methionine <=> Ergosta-5,7,22,24(28)-tetraen-3beta-ol + S-Adenosyl-L-homocysteine
   enzyme: no enzyme assigned
   note: incomplete reaction   multi-step reaction; natural substrates, multi-step reaction
   ids: KEGG R04763
374. L-Selenomethionine <=> Selenohomocysteine + Activated methyl group
   enzyme: no enzyme assigned
   note: unclear reaction; natural substrates
   ids: KEGG R04774
375. L-Selenomethionine <=> Selenomethionine Se-oxide
   enzyme: no enzyme assigned
   note: incomplete reaction; natural substrates
   ids: KEGG R04775
376. beta-Zeacarotene + Oxygen + Reduced acceptor <=> gamma-Carotene + 2 H2O + Acceptor
   enzyme: no enzyme assigned
   note: carotene 7,8-desaturase; natural substrates, generic
   ids: KEGG R04803
377. Ergothioneine <=> Hercynine
   enzyme: no enzyme assigned
   note: incomplete reaction; natural substrates
   ids: KEGG R04878
378. 2 L-Selenocysteine <=> Selenocystine
   enzyme: no enzyme assigned
   note: oxidoreduction; natural substrates
   ids: KEGG R04932
379. L-Selenocysteine <=> Selenocysteine seleninic acid
   enzyme: no enzyme assigned
   note: oxidoreduction   incomplete reaction; natural substrates
   ids: KEGG R04933
380. L-Selenocysteine <=> Se-Propenylselenocysteine Se-oxide
   enzyme: no enzyme assigned
   note: incomplete reaction; natural substrates
   ids: KEGG R04934
381. 3'-Phosphoadenylylselenate + NADPH <=> Adenosine 3',5'-bisphosphate + Selenite + NADP+ + H+
   enzyme: no enzyme assigned
   note: natural substrates
   ids: KEGG R04940
382. 2 Selenohomocysteine <=> Selenohomocystine
   enzyme: no enzyme assigned
   note: oxidoreduction; natural substrates
   ids: KEGG R04943
383. Cobyrinate + 1-Aminopropan-2-ol + 6 Ammonia <=> Cobinamide + 7 H2O
   enzyme: no enzyme assigned
   note: multistep reaction   incomplete reaction; natural substrates
   ids: KEGG R04975
384. all-trans-Dehydroretinal <=> 11-cis-Dehydroretinal
   enzyme: no enzyme assigned
   note: natural substrates
   ids: KEGG R05043
385. all-trans-Dehydroretinal <=> Porphyropsin
   enzyme: no enzyme assigned
   note: incomplete reaction; natural substrates
   ids: KEGG R05044
386. 11-cis-Dehydroretinal <=> Porphyropsin
   enzyme: no enzyme assigned
   note: incomplete reaction; natural substrates
   ids: KEGG R05045
387. Dimethylallyltryptophan <=> Elymoclavine
   enzyme: no enzyme assigned
   note: multi-step reaction   incomplete reaction; natural substrates, multi-step reaction
   ids: KEGG R05088
388. Iridodial <=> Iridotrial
   enzyme: no enzyme assigned
   note: oxidoreduction   incomplete reaction; natural substrates
   ids: KEGG R05089
389. Ceramidepentasaccharide + GDP-L-fucose <=> Type A glycolipid + GDP
   enzyme: no enzyme assigned
   note: natural substrates
   ids: KEGG R05106
390. Gal-alpha1->3(Fuc-alpha1->2)Gal-beta1->3GlcNAc-beta1->3LacCer + UDP <=> Fuc-alpha1->2Gal-beta1->3GlcNAc-beta1->3Gal-beta1->4Glc-beta1-1'Cer + UDP-alpha-D-galactose
   enzyme: no enzyme assigned
   note: natural substrates
   ids: KEGG R05107
391. Fuc-alpha1->2Gal-beta1->3GlcNAc-beta1->3Gal-beta1->4Glc-beta1-1'Cer + UDP-N-acetyl-D-galactosamine <=> Type A glycolipid + UDP
   enzyme: no enzyme assigned
   note: natural substrates
   ids: KEGG R05108
392. 2,5-Diamino-6-(5'-triphosphoryl-3',4'-trihydroxy-2'-oxopentyl)-amino-4-oxopyrimidine + 2 S-Adenosyl-L-methionine <=> 6-(3'-Triphosphoryl-1'-methylglyceryl)-7-methyl-7,8-dihydrobiopterin + 2 S-Adenosyl-L-homocysteine + H2O
   enzyme: no enzyme assigned
   note: incomplete reaction; natural substrates
   ids: KEGG R05122
393. n ATP + Calmodulin + n Ubiquitin <=> n AMP + n Diphosphate + (Ubiquitin)n-calmodulin
   enzyme: no enzyme assigned
   note: natural substrates, polymer
   ids: KEGG R05193
394. Deacetylcephalosporin C + H2O + 2 Succinate + 2 CO2 <=> Penicillin N + 2 2-Oxoglutarate + 2 Oxygen
   enzyme: no enzyme assigned
   note: multi-step reaction (see R05301 + R05229); natural substrates, multi-step reaction
   ids: KEGG R05228
395. 1,2,3-Trihydroxybenzene + NADP+ + H2O <=> Resorcinol + Oxygen + NADPH + H+
   enzyme: no enzyme assigned
   note: natural substrates
   ids: KEGG R05250
396. 2,2-Bis(4'-chlorophenyl)ethanol + H2O <=> Bis(4'-chlorophenyl)acetate + 4 H+
   enzyme: no enzyme assigned
   note: natural substrates
   ids: KEGG R05251
397. 1-Chloro-2,2-bis(4'-chlorophenyl)ethylene + Reduced acceptor + 2 H+ <=> 1-Chloro-2,2-bis(4'-chlorophenyl)ethane + Acceptor
   enzyme: no enzyme assigned
   note: natural substrates, generic
   ids: KEGG R05255
398. DDT + Reduced acceptor + Oxygen <=> cis-2,3-Dihydrodiol 1,1,1-Trichloro-2,2-bis(4'-chlorophenyl)ethane + Acceptor
   enzyme: no enzyme assigned
   note: natural substrates, generic
   ids: KEGG R05260
399. 1,1-Dichloro-2,2-bis(4-chlorophenyl)ethylene + H+ <=> 1-Chloro-2,2-bis(4'-chlorophenyl)ethylene + Cl-
   enzyme: no enzyme assigned
   note: natural substrates
   ids: KEGG R05268
400. Tetradecanoyl-CoA + NADH + Oxygen + H+ <=> (E)-11-Tetradecenoyl-CoA + NAD+ + 2 H2O
   enzyme: no enzyme assigned
   note: natural substrates
   ids: KEGG R05321
401. Tetradecanoyl-CoA + NADH + Oxygen + H+ <=> (Z)-11-Tetradecenoyl-CoA + NAD+ + 2 H2O
   enzyme: no enzyme assigned
   note: natural substrates
   ids: KEGG R05322
402. 4-Chloroacetophenone <=> 4-Chlorobenzaldehyde + CO2
   enzyme: no enzyme assigned
   note: incomplete reaction   multi-step reaction (oxidation and decarboxylation); natural substrates, multi-step reaction
   ids: KEGG R05344
403. 6-Oxo-2-hydroxy-7-(4'-chlorophenyl)-3,8,8,8-tetrachloroocta-2E,4E-dienoate <=> 4-Chlorobenzoate
   enzyme: no enzyme assigned
   note: multi-step reaction; natural substrates, multi-step reaction
   ids: KEGG R05472
404. Bis(4'-chlorophenyl)methane <=> 4-Chlorophenylacetate
   enzyme: no enzyme assigned
   note: multi-step steps reacion; natural substrates
   ids: KEGG R05473
405. DDT <=> TDE + Cl-
   enzyme: no enzyme assigned
   note: natural substrates
   ids: KEGG R05476
406. 1-Chloro-2,2-bis(4'-chlorophenyl)ethane + H2O <=> 2,2-Bis(4'-chlorophenyl)ethanol + Hydrochloric acid
   enzyme: no enzyme assigned
   note: natural substrates
   ids: KEGG R05477
407. 2,2-Bis(4'-chlorophenyl)ethanol <=> unsym-Bis(4'-chlorophenyl)ethylene + H2O
   enzyme: no enzyme assigned
   note: natural substrates
   ids: KEGG R05478
408. Bis(4'-chlorophenyl)acetate <=> 4,4'-Dichlorobenzophenone
   enzyme: no enzyme assigned
   note: natural substrates
   ids: KEGG R05479
409. 2-(4'-Chlorophenyl)-3,3-dichloropropenoate <=> 4-Chloroacetophenone
   enzyme: no enzyme assigned
   note: multi-step reaction (decarboxylation and dechlorination); natural substrates, multi-step reaction
   ids: KEGG R05480
410. Bis(4'-chlorophenyl)acetate <=> 2,2-Bis(4'-chlorophenyl)ethanol + H2O
   enzyme: no enzyme assigned
   note: natural substrates
   ids: KEGG R05481
411. Hydroquinone + Nitrite + 7 H+ + 6 e- <=> 4-Hydroxyaniline + 3 H2O
   enzyme: no enzyme assigned
   note: natural substrates
   ids: KEGG R05482
412. CO2 <=> 3-Isochromanone
   enzyme: no enzyme assigned
   note: natural substrates
   ids: KEGG R05539
413. Cobalt-dihydro-precorrin 6 + 2 S-Adenosyl-L-methionine <=> Cobalt-precorrin 8 + 2 S-Adenosyl-L-homocysteine + CO2
   enzyme: no enzyme assigned
   note: multi-step reaction (see R07774+R07775); natural substrates, multi-step reaction
   ids: KEGG R05813
414. 3alpha,12alpha-Dihydroxy-5beta-chol-6-enoate + 2 H+ <=> Deoxycholic acid
   enzyme: no enzyme assigned
   note: incomplete reaction; natural substrates
   ids: KEGG R05836
415. 16-Methoxytabersonine + H2O <=> 16-Methoxy-2,3-dihydro-3-hydroxytabersonine
   enzyme: no enzyme assigned
   note: enzyme not yet characterized, hydration; natural substrates
   ids: KEGG R05856
416. Phosphatidylethanolamine + alpha-D-Man-(1->2)-alpha-D-Man-(1->2)-alpha-D-Man-(1->6)-alpha-D-Man2P(EtN)-(1->4)-alpha-D-GlcN-(1->6)-Ino(acyl)-P <=> 1,2-Diacyl-sn-glycerol + alpha-D-Man-(1->2)-alpha-D-Man6P(EtN)-(1->2)-alpha-D-Man-(1->6)-alpha-D-Man2P(EtN)-(1->4)-alpha-D-GlcN-(1->6)-Ino(acyl)-P
   enzyme: no enzyme assigned
   note: natural substrates, generic
   ids: KEGG R05923
417. UDP-D-galactose + [-D-Gal-]n(n) <=> [-D-Gal-]n(n+1) + UDP
   enzyme: no enzyme assigned
   note: natural substrates
   ids: KEGG R06210
418. 9alpha-Copalyl diphosphate <=> Aphidicol-16-ene
   enzyme: no enzyme assigned
   note: Aphidicolan-16beta-ol synthase, ACS   unclear reaction; natural substrates
   ids: KEGG R06314
419. 9alpha-Copalyl diphosphate <=> Aphidicol-15-ene
   enzyme: no enzyme assigned
   note: Aphidicolan-16beta-ol synthase, ACS   unclear reaction; natural substrates
   ids: KEGG R06315
420. Aphidicol-16-ene <=> Aphidicolin
   enzyme: no enzyme assigned
   note: unclear reaction; natural substrates
   ids: KEGG R06317
421. Baccatin III <=> Paclitaxel
   enzyme: no enzyme assigned
   note: unclear reaction; natural substrates
   ids: KEGG R06320
422. Gibberellin A5 <=> Gibberellin A6
   enzyme: no enzyme assigned
   note: GA 3-oxidase(2-oxoglutarate dependent dioxygenase),GA3ox   unclear reaction; natural substrates
   ids: KEGG R06348
423. dTDP-4-dehydro-beta-L-rhamnose <=> dTDP-4-oxo-2,6-dideoxy-L-mannose
   enzyme: no enzyme assigned
   note: C-2 deoxygenase; natural substrates
   ids: KEGG R06445
424. dTDP-4-oxo-2,6-dideoxy-D-glucose <=> dTDP-D-olivose
   enzyme: no enzyme assigned
   note: 4-oxoreductase; natural substrates
   ids: KEGG R06446
425. Soyasapogenol B <=> Soyasaponin I
   enzyme: no enzyme assigned
   note: Soyasapogenol B glucuronosyltransferase and two glycosyltransferases   three-step reaction (see R09636+R09753+R09754); natural substrates
   ids: KEGG R06500
426. beta-Amyrin + Oxygen <=> Soyasapogenol B
   enzyme: no enzyme assigned
   note: enzyme not yet characterized; natural substrates
   ids: KEGG R06501
427. Naringenin <=> Genistein
   enzyme: no enzyme assigned
   note: isoflavone synthase; natural substrates
   ids: KEGG R06553
428. Liquiritigenin <=> Daidzein
   enzyme: no enzyme assigned
   note: isoflavone synthase; natural substrates
   ids: KEGG R06554
429. (-)-Vestitone <=> Medicarpin
   enzyme: no enzyme assigned
   note: two-step reaction   vestitone reductase   7,2'-dihydroxy,4'-methoxyisoflavanol dehydratase; natural substrates
   ids: KEGG R06565
430. Protorifamycin I <=> Rifamycin W
   enzyme: no enzyme assigned
   note: unclear reaction; natural substrates
   ids: KEGG R06598
431. Chorismate <=> Salicylate + Pyruvate
   enzyme: no enzyme assigned
   note: natural substrates
   ids: KEGG R06603
432. 2 DHKred-OH <=> Actinorhodin
   enzyme: no enzyme assigned
   note: Dimerization step; natural substrates
   ids: KEGG R06697
433. 1-Methylpyrrolinium + Benzoate <=> Cocaine
   enzyme: no enzyme assigned
   note: enzyme not yet characterized; natural substrates
   ids: KEGG R06727
434. Apigenin + 2 NADPH + 2 H+ + Oxygen <=> 2-Hydroxy-2,3-dihydrogenistein + 2 NADP+ + H2O
   enzyme: no enzyme assigned
   note: natural substrates
   ids: KEGG R06792
435. Pelargonidin 3-O-glucoside <=> Pelargonidin 3-O-(6-caffeoyl-beta-D-glucoside) 5-O-beta-D-glucoside
   enzyme: no enzyme assigned
   note: enzymes not yet characterized; natural substrates
   ids: KEGG R06798
436. alpha-Zeacarotene <=> delta-Carotene
   enzyme: no enzyme assigned
   note: carotene 7,8-desaturase; natural substrates
   ids: KEGG R06961
437. alpha-Carotene <=> Lutein
   enzyme: no enzyme assigned
   note: multi-step reaction   see R07530 R07531; natural substrates, multi-step reaction
   ids: KEGG R06964
438. Tetradecanoyl-CoA + NADPH + H+ + Oxygen <=> (E)-11-Tetradecenoyl-CoA + NADP+ + 2 H2O
   enzyme: no enzyme assigned
   note: natural substrates
   ids: KEGG R07216
439. Tetradecanoyl-CoA + NADPH + H+ + Oxygen <=> (Z)-11-Tetradecenoyl-CoA + NADP+ + 2 H2O
   enzyme: no enzyme assigned
   note: natural substrates
   ids: KEGG R07217
440. Deoxycholic acid + FAD + H2O <=> Cholic acid + FADH2
   enzyme: no enzyme assigned
   note: natural substrates
   ids: KEGG R07220
441. S-Adenosyl-L-methionine + [Cytochrome c]-arginine <=> S-Adenosyl-L-homocysteine + [Cytochrome c]-N(omega)-methylarginine
   enzyme: no enzyme assigned
   note: natural substrates
   ids: KEGG R07239
442. gamma-Carotene <=> 1',2'-Dihydro-gamma-carotene
   enzyme: no enzyme assigned
   note: incomplete reaction (unidentified donor); natural substrates
   ids: KEGG R07540
443. gamma-Carotene <=> 1',2'-Dihydrochlorobactene
   enzyme: no enzyme assigned
   note: multi-step reaction   incomplete reaction (unidentified donor); natural substrates, multi-step reaction
   ids: KEGG R07542
444. gamma-Carotene <=> Myxol
   enzyme: no enzyme assigned
   note: multi-step reaction   1',2'-hydratase(crtC-like)   3',4'-desaturase(crtD)   2'-hydroxylase(crtR-like)   beta-carotene hydroxylase(crtR)   incomplete reaction; natural substrates, multi-step reaction
   ids: KEGG R07548
445. Myxol <=> 4-Ketomyxol
   enzyme: no enzyme assigned
   note: beta-carotene ketolase(crtW); natural substrates
   ids: KEGG R07549
446. Myxol <=> 4-Hydroxymyxol
   enzyme: no enzyme assigned
   note: natural substrates
   ids: KEGG R07550
447. 4-Ketomyxol <=> 4-Hydroxymyxol
   enzyme: no enzyme assigned
   note: natural substrates
   ids: KEGG R07551
448. gamma-Carotene <=> Deoxymyxol
   enzyme: no enzyme assigned
   note: see R07852   multi-step reaction   1',2'-hydratase(crtC-like)   3',4'-desaturase(crtD-like)   2'-hydroxylase(crtR-or crtZ-like)   incomplete reaction; natural substrates, multi-step reaction
   ids: KEGG R07552
449. Deoxymyxol <=> (2'S)-Deoxymyxol 2'-(2,4-di-O-methyl-alpha-L-fucoside)
   enzyme: no enzyme assigned
   note: see R07852   multi-step reaction   fucose transferase(crtX-like)   methyl transferase(crtF-like)   dimethyl-fucose transferase(crtX-like); natural substrates, multi-step reaction
   ids: KEGG R07553
450. ATP + L-Lysine + tRNA(Pyl) <=> AMP + Diphosphate + L-Lysyl-tRNA(Pyl)
   enzyme: no enzyme assigned
   note: natural substrates, nucleotide
   ids: KEGG R07646
451. 7,4'-Dihydroxyflavone + 2 NADPH + 2 H+ + Oxygen <=> 2,7,4'-Trihydroxyisoflavanone + 2 NADP+ + H2O
   enzyme: no enzyme assigned
   note: natural substrates
   ids: KEGG R07714
452. 1'-Hydroxytorulene <=> Deinoxanthin
   enzyme: no enzyme assigned
   note: natural substrates
   ids: KEGG R07862
453. Aureusidin <=> Bracteatin
   enzyme: no enzyme assigned
   note: putative 5'-hydroxylase; natural substrates
   ids: KEGG R08011
454. 4-Coumarate <=> Naringin chalcone
   enzyme: no enzyme assigned
   note: multi-step reaction   incomplete reaction; natural substrates, multi-step reaction
   ids: KEGG R08023
455. Naringin chalcone <=> Naringin
   enzyme: no enzyme assigned
   note: enzymes involved: naringin chalcone cyclase (NCC); natural substrates
   ids: KEGG R08024
456. Isovitexin <=> Isovitexin 2''-O-arabinoside
   enzyme: no enzyme assigned
   note: uridine 5'-diphosphate L-arabinose:isovitexin 2''-O-arabinosyltransferase; natural substrates
   ids: KEGG R08126
457. 7-Dehydrocholesterol <=> 14alpha-Hydroxy-5beta-cholest-7-ene-3,6-dione
   enzyme: no enzyme assigned
   note: several steps reaction; natural substrates
   ids: KEGG R08132
458. 14alpha-Hydroxy-5beta-cholest-7-ene-3,6-dione <=> 2,22,25-Trideoxyecdysone
   enzyme: no enzyme assigned
   note: 3beta-hydroxysterol dehydrogenase; natural substrates
   ids: KEGG R08137
459. Farnesol <=> Farnesal
   enzyme: no enzyme assigned
   note: Farnesol oxidase; natural substrates
   ids: KEGG R08145
460. Juvenile hormone III acid + H2O <=> (10S)-Juvenile hormone III acid diol
   enzyme: no enzyme assigned
   note: juvenile hormone epoxide hydrolase; natural substrates
   ids: KEGG R08152
461. Juvenile hormone III + H2O <=> (10S)-Juvenile hormone III diol
   enzyme: no enzyme assigned
   note: juvenile hormone epoxide hydrolase; natural substrates
   ids: KEGG R08153
462. (10S)-Juvenile hormone III diol + ATP <=> (10S)-Juvenile hormone III diol phosphate + ADP
   enzyme: no enzyme assigned
   note: juvenile hormone diol kinase; natural substrates
   ids: KEGG R08154
463. Juvenile hormone III <=> 12-trans-Hydroxy juvenile hormone III
   enzyme: no enzyme assigned
   note: CYP4C7: sesquiterpenoid omega-hydroxylase; natural substrates
   ids: KEGG R08155
464. 3-Carbamoyl-2-phenylpropionaldehyde <=> Atropaldehyde + CO2 + Ammonia
   enzyme: no enzyme assigned
   note: unclear reaction; natural substrates
   ids: KEGG R08308
465. (S)-2,3-Epoxysqualene <=> Euphol
   enzyme: no enzyme assigned
   note: possibly similar to R03199; natural substrates
   ids: KEGG R08376
466. Euphol <=> Azadirachtin A
   enzyme: no enzyme assigned
   note: multi-step reaction   limonoids(tetranortriterpenoids) pathway   incomplete reaction; natural substrates, multi-step reaction
   ids: KEGG R08377
467. (S)-2,3-Epoxysqualene <=> Cucurbitacin E
   enzyme: no enzyme assigned
   note: multi-step reaction   incomplete reaction; natural substrates, multi-step reaction
   ids: KEGG R08378
468. Geranyl diphosphate <=> Nerol
   enzyme: no enzyme assigned
   note: multi-step reaction   incomplete reaction; natural substrates, multi-step reaction
   ids: KEGG R08393
469. Xanthine + 2 S-Adenosyl-L-methionine <=> Theophylline + 2 S-Adenosyl-L-homocysteine
   enzyme: no enzyme assigned
   note: multi-step reaction   possibly intermediate ([CPD:C16357] or [CPD:C16358]); natural substrates, multi-step reaction
   ids: KEGG R08410
470. Cadaverine <=> Lupanine
   enzyme: no enzyme assigned
   note: multi-step reaction   incomplete reaction; natural substrates, multi-step reaction
   ids: KEGG R08421
471. 1-Methylpyrrolinium <=> Tropinone
   enzyme: no enzyme assigned
   note: multi-step reaction   incomplete reaction; natural substrates, multi-step reaction
   ids: KEGG R08431
472. 3,4-Dihydroxy-L-phenylalanine <=> (-)-Salsolinol
   enzyme: no enzyme assigned
   note: multi-step reaction   incomplete reaction; natural substrates, multi-step reaction
   ids: KEGG R08443
473. L-Phenylalanine <=> D-Cathinone
   enzyme: no enzyme assigned
   note: two-step reaction (see R09088+R09089); natural substrates
   ids: KEGG R08463
474. D-Cathinone <=> D-Cathine
   enzyme: no enzyme assigned
   note: oxidoreduction   incomplete reaction; natural substrates
   ids: KEGG R08464
475. Anthranilate <=> 4-Hydroxy-2-quinolone
   enzyme: no enzyme assigned
   note: multi-step reaction   incomplete reaction; natural substrates, multi-step reaction
   ids: KEGG R08473
476. 4-Hydroxy-2-quinolone <=> Platydesmine
   enzyme: no enzyme assigned
   note: multi-step reaction (methyltransfer, prenyltransfer, cyclizing and hydroxylation)   incomplete reaction; natural substrates, multi-step reaction
   ids: KEGG R08474
477. Platydesmine <=> Dictamnine
   enzyme: no enzyme assigned
   note: multi-step reaction   incomplete reaction; natural substrates, multi-step reaction
   ids: KEGG R08475
478. Dictamnine <=> Skimmianine
   enzyme: no enzyme assigned
   note: multi-step reaction   incomplete reaction; natural substrates, multi-step reaction
   ids: KEGG R08476
479. Anthranilate + 1-Pyrroline <=> Peganine
   enzyme: no enzyme assigned
   note: multi-step reaction   incomplete reaction; natural substrates, multi-step reaction
   ids: KEGG R08477
480. N-Acetylanthranilate + L-Aspartate <=> Peganine
   enzyme: no enzyme assigned
   note: multi-step reaction   incomplete reaction; natural substrates, multi-step reaction
   ids: KEGG R08478
481. 3-alpha(S)-Strictosidine <=> Strictosamide
   enzyme: no enzyme assigned
   note: incomplete reaction; natural substrates
   ids: KEGG R08487
482. Strictosamide <=> Pumiloside
   enzyme: no enzyme assigned
   note: multi-step reaction   incomplete reaction; natural substrates, multi-step reaction
   ids: KEGG R08488
483. Deoxypumiloside <=> Camptothecin
   enzyme: no enzyme assigned
   note: multi-step reaction   incomplete reaction; natural substrates, multi-step reaction
   ids: KEGG R08490
484. Corynantheal <=> Cinchoninone
   enzyme: no enzyme assigned
   note: unclear reaction   multi-step reaction; natural substrates, multi-step reaction
   ids: KEGG R08491
485. Cinchoninone + NADPH + H+ <=> Cinchonine + NADP+
   enzyme: no enzyme assigned
   note: Cinchoninone:NADPH oxidoreductase I also catalyses R08561 (favoring R08561)   Cinchoninone:NADPH oxidoreductase II also catalyses R08561, R08494 and R08562 (favoring R08562); natural substrates
   ids: KEGG R08492
486. Quinidinone + NADPH + H+ <=> Quinidine + NADP+
   enzyme: no enzyme assigned
   note: Cinchoninone:NADPH oxidoreductase II also catalyses R08492, R08561 and R08562 (favoring R08562); natural substrates
   ids: KEGG R08494
487. Corynantheal <=> Cinchonamine
   enzyme: no enzyme assigned
   note: unclear reaction   multi-step reaction   incomplete reaction; natural substrates, multi-step reaction
   ids: KEGG R08498
488. Cholest-5-ene-3beta,26-diol <=> Solasodine
   enzyme: no enzyme assigned
   note: multi-step reaction   incomplete reaction; natural substrates, multi-step reaction
   ids: KEGG R08506
489. 16alpha,22,26-Trihydroxycholesterol <=> Tomatidine
   enzyme: no enzyme assigned
   note: unclear reaction   multi-step reaction   incomplete reaction; natural substrates, multi-step reaction
   ids: KEGG R08507
490. 16alpha,22,26-Trihydroxycholesterol <=> Solanidine
   enzyme: no enzyme assigned
   note: unclear reaction   multi-step reaction   incomplete reaction; natural substrates, multi-step reaction
   ids: KEGG R08508
491. Octanoic acid <=> gamma-Coniceine
   enzyme: no enzyme assigned
   note: multi-step reaction   incomplete reaction; natural substrates, multi-step reaction
   ids: KEGG R08509
492. L-Tyrosyl-tRNA(Tyr) <=> [Thyroglobulin]-L-tyrosine
   enzyme: no enzyme assigned
   note: Thyroglobulin synthesis (ribosome)   incomplete reaction; natural substrates, nucleotide, protein
   ids: KEGG R08519
493. Thyroglobulin triiodothyronine <=> Triiodothyronine
   enzyme: no enzyme assigned
   note: hydrolyzed by some peptidases   incomplete reaction; natural substrates, protein
   ids: KEGG R08524
494. [Thyroglobulin]-L-thyroxine <=> Thyroxine
   enzyme: no enzyme assigned
   note: hydrolyzed by some peptidases   incomplete reaction; natural substrates, protein
   ids: KEGG R08525
495. Cinchoninone + NADPH + H+ <=> Cinchonidine + NADP+
   enzyme: no enzyme assigned
   note: Cinchoninone:NADPH oxidoreductase I also catalyses R08492 (favoring R08561)   Cinchoninone:NADPH oxidoreductase II also catalyses R08492, R08494 and R08562 (favoring R08562); natural substrates
   ids: KEGG R08561
496. Quinidinone + NADPH + H+ <=> Quinine + NADP+
   enzyme: no enzyme assigned
   note: Cinchoninone:NADPH oxidoreductase II also catalyses R08492, R08494 and R08561 (favoring R08562); natural substrates
   ids: KEGG R08562
497. Cinchonidinone + NADPH + H+ <=> Cinchonidine + NADP+
   enzyme: no enzyme assigned
   note: unclear reaction   possibly catalyzed by Cinchoninone:NADPH oxidoreductase (see R08492 and R08561); natural substrates
   ids: KEGG R08563
498. Corynantheal <=> Cinchonidinone
   enzyme: no enzyme assigned
   note: unclear reaction   multi-step reaction   incomplete reaction; natural substrates, multi-step reaction
   ids: KEGG R08564
499. Chlorophyll a <=> Chlorophyll b
   enzyme: no enzyme assigned
   note: incomplete reaction; natural substrates
   ids: KEGG R08585
500. dTDP-2,6-dideoxy-L-glycero-hex-2-enos-4-ulose <=> dTDP-3,4-dioxo-2,6-dideoxy-L-glucose
   enzyme: no enzyme assigned
   note: natural substrates
   ids: KEGG R08591
501. Indole-3-acetaldoxime N-oxide + L-Cysteine <=> S-(Indolylmethylthiohydroximoyl)-L-cysteine + H2O
   enzyme: no enzyme assigned
   note: see R08168, R08607+R08608; natural substrates
   ids: KEGG R08608
502. L-Aspartate 4-semialdehyde + Glycerone phosphate <=> 3-Amino-4-hydroxybenzoate + Orthophosphate + 2 H2O
   enzyme: no enzyme assigned
   note: multi-step reaction   GriI, GriH   Mn2+ is required for this reaction.; natural substrates, multi-step reaction
   ids: KEGG R08650
503. tRNA containing 2-thiouridine + Glycine + Folinic acid + Reduced acceptor <=> tRNA containing 5-carboxymethylaminomethyl-2-thiouridine + Tetrahydrofolate + Acceptor + H2O
   enzyme: no enzyme assigned
   note: multi-step reaction   unclear reaction; natural substrates, multi-step reaction, generic, nucleotide
   ids: KEGG R08701
504. Cobalt-factor III <=> Cobalt-precorrin 3
   enzyme: no enzyme assigned
   note: oxidoreduction   incomplete reaction (unidentified donor); natural substrates, protein
   ids: KEGG R08716
505. trans,trans-Farnesyl diphosphate <=> 2-cis,6-trans-Farnesyl diphosphate
   enzyme: no enzyme assigned
   note: enzyme not yet characterized; natural substrates
   ids: KEGG R08746
506. Hydroxylamine + 2 Ubiquinone + H2O <=> Nitrite + 2 Ubiquinol
   enzyme: no enzyme assigned
   note: a part of multi-step reaction (see R00793, R08757+R02161+R00081)   ubiquinol is also oxidezed by ammonia monooxygenase (see R00148) or NADH dehydrogenase (see R02163) in nitrification; natural substrates
   ids: KEGG R08757
507. Amino acid <=> Homoamino acid
   enzyme: no enzyme assigned
   note: multi-step reaction (R08679+R08680+R08681+R08682+R08683)   incomplete reaction   general reaction; natural substrates, multi-step reaction
   ids: KEGG R08792
508. Geranylgeranyl diphosphate + 2 H2O <=> Sclareol + Diphosphate
   enzyme: no enzyme assigned
   note: multi-step reaction (R09967+R10241); natural substrates, multi-step reaction
   ids: KEGG R08992
509. Formate <=> CO2
   enzyme: no enzyme assigned
   note: natural substrates
   ids: KEGG R09094
510. D-Fructose 1,6-bisphosphate <=> 3-Phospho-D-glycerate
   enzyme: no enzyme assigned
   note: incomplete reaction; natural substrates
   ids: KEGG R09100
511. 2-Oxo-4-hydroxy-5-aminovalerate <=> 2,5-Dioxopentanoate + Ammonia
   enzyme: no enzyme assigned
   note: natural substrates
   ids: KEGG R09253
512. Aflatoxin B1 diol <=> Aflatoxin B1 dialdehyde
   enzyme: no enzyme assigned
   note: natural substrates
   ids: 
513. Aflatoxin B1 dialdehyde <=> 1,2,3,4-Tetrahydro-alpha,7-dihydroxy-beta-(hydroxymethyl)-9-methoxy-3,4-dioxocyclopenta[c][1]benzopyran-6-propanal
   enzyme: no enzyme assigned
   note: natural substrates
   ids: 
514. Aflatoxin B1 dialdehyde <=> alpha-(1,2-Dihydroxyethyl)-1,2,3,4-tetrahydro-7-hydroxy-9-methoxy-3,4-dioxocyclopenta[c][1]benzopyran-6-acetaldehyde
   enzyme: no enzyme assigned
   note: natural substrates
   ids: 

Pathway: Reactions of EC class no EC number outside named pathways (BKMS-react)